L-lysine biosynthesis II (MetaCyc pathway)

10 reactions in ModelSEED biochemistry, ordered through shared intermediates.

1. ATP + L-Aspartate <=> ADP + 4-Phospho-L-aspartate
  ATP:L-aspartate 4-phosphotransferase, rxn00337; EC 2.7.2.4; dG'0 4.6 +/- 0.0 kcal/mol (openTECR)
2. NADP + Phosphate + L-Aspartate4-semialdehyde <=> NADPH + H+ + 4-Phospho-L-aspartate
  L-Aspartate-4-semialdehyde:NADP+ oxidoreductase (phosphorylating), rxn01643; EC 1.2.1.11; dG'0 -2.1 +/- 1.0 kcal/mol (openTECR)
3. Pyruvate + L-Aspartate4-semialdehyde => 2 H2O + H+ + Dihydrodipicolinate
  L-Aspartate-4-semialdehyde hydro-lyase (adding pyruvate and cyclizing), rxn01644; EC 4.2.1.52
4. H2O + N-acetyl-LL-2,6-diaminopimelate <=> Acetate + LL-2,6-Diaminopimelate
  N6-Acetyl-LL-2,6-diaminoheptanedioate amidohydrolase, rxn01972; EC 3.5.1.47; dG'0 -2.6 +/- 0.7 kcal/mol (eQuilibrator)
5. LL-2,6-Diaminopimelate <=> meso-2,6-Diaminopimelate
  LL-2,6-Diaminoheptanedioate 2-epimerase, rxn01974; EC 5.1.1.7; dG'0 -0.4 +/- 0.0 kcal/mol (openTECR)
6. H+ + meso-2,6-Diaminopimelate => CO2 + L-Lysine
  meso-2,6-diaminoheptanedioate carboxy-lyase (L-lysine-forming), rxn00313; EC 4.1.1.20
7. H2O + Acetyl-CoA + tetrahydrodipicolinate <=> CoA + L-2-Acetamido-6-oxopimelate
  Acetyl-CoA:L-2,3,4,5-tetrahydrodipicolinate N2-acetyltransferase, rxn03030; EC 2.3.1.89
8. 2-Oxoglutarate + N-acetyl-LL-2,6-diaminopimelate <=> L-Glutamate + L-2-Acetamido-6-oxopimelate
  R04467, rxn03086; EC 2.6.1.-; dG'0 -2.0 +/- 0.5 kcal/mol (eQuilibrator)
9. Pyruvate + L-Aspartate4-semialdehyde => H2O + H+ + (2S,4S)-4-Hydroxy-2,3,4,5-tetrahydrodipicolinate
  L-aspartate-4-semialdehyde hydro-lyase [adding pyruvate and cyclizing; (2S,4S)-4-hydroxy-2,3,4,5-tetrahydrodipicolinate-forming], rxn40037; EC 4.3.3.7
10. H2O + tetrahydrodipicolinate + NAD-P-OR-NOP <=> H+ + (2S,4S)-4-Hydroxy-2,3,4,5-tetrahydrodipicolinate + NADH-P-OR-NOP
  unnamed reaction, rxn44123; EC 1.17.1.8

Classes: L-lysine Biosynthesis; Proteinogenic Amino Acid Biosynthesis; Amino Acid Biosynthesis